Possible Homo sapiens genes, matched automatically to the figure's text: PRKAA2, PRKAG2, PRKAB2, TGFB3, PRKAB1, PCK2, TGFB1, TGFB2, PRKAG3, PRKAA1, PRKAG1, STK11, SMAD3

Caption: Proposed mechanistic model for TGF-β1/Smad3-mediated control of hepatic gluconeogenesis via targeting of PP2A, LKB1, AMPK, and FoxO1.
Paper: TGF-β1/Smad3 Pathway Targets PP2A-AMPK-FoxO1 Signaling to Regulate Hepatic Gluconeogenesis. Hariom Yadav, et al. J Biol Chem. 2017 Feb 24;292(8):3420-3432. PMC5336174, F10
Pathway figure: Proposed mechanistic model for TGFB1/Smad3-mediated control of hepatic gluconeogenesis via targeting of PP2A, LKB1, AMPK, and FoxO1
